# ModE2 regulon

Organism: Desulfovibrio magneticus RS-1
Source: RegPrecise 3
Regulator type: Transcription factor
Regulation mode: repressor
Size: 15 genes in 6 operons
Method: comparative genomics reconstruction; positions are relative to the first gene's start codon

Regulated operons:
- DMR_02370. Site: ATAATATTTAAAATAACATAGT at -327 (score 4.2). Genes: DMR_02370: putative tungsten-containing aldehyde ferredoxin oxidoreductase.
- nifE-nifN-nifB. Site: GTTGTGTCAAAACAGACAGAAG at -312 (score 4.8). Genes: nifE (DMR_17520): Nitrogenase FeMo-cofactor scaffold and assembly protein NifE; nifN (DMR_17510): Nitrogenase FeMo-cofactor scaffold and assembly protein NifN; nifB (DMR_17500): Nitrogenase FeMo-cofactor synthesis FeS core scaffold and assembly protein NifB.
- mop. Site: AATGTGTTAATAATAACATAAC at -142 (score 5.4). Genes: mop (DMR_17150): molybdenum-pterin binding protein.
- DMR_24460-DMR_24450-fdhB. Sites: CCTATGTTATTTTTAACTTATG at -113 (score 4.8); CTTATGCTAATTTTAGCATAAC at -97 (score 5.4). Genes: DMR_24460: formate dehydrogenase, alpha subunit; DMR_24450: formate dehydrogenase, alpha subunit; fdhB (DMR_24440): formate dehydrogenase, beta subunit.
- DMR_15760-DMR_15750-DMR_15740-DMR_15730. Sites: TTTGTATTTAAAATAACTTAAT at -226 (score 4.4); CGTGTGCCTGATTAGACATAAC at -81 (score 4.6). Genes: DMR_15760: formate dehydrogenase alpha subunit; DMR_15750: formate dehydrogenase, alpha subunit; DMR_15740: Formate dehydrogenase O beta subunit (EC 1.2.1.2); DMR_15730: formate dehydrogenase formation protein FdhE, putative.
- DMR_12510-DMR_12520-DMR_12530. Site: GTTAAGTTAAATTTGACAGAGG at -30 (score 4.1). Genes: DMR_12510: ABC-type tungstate transport system, periplasmic binding protein; DMR_12520: ABC-type tungstate transport system, permease protein; DMR_12530: ABC-type tungstate transport system, ATP-binding protein.

Biological process: Molybdopterin biosynthesis; Molybdenum homeostasis
Effector: Molybdenum
Regulator family: ModE
Regulator locus tag: DMR_43980
Regulog: ModE2 - Desulfovibrionales
